Tumor necrosis factor receptor superfamily member 5 (CD40, UniProt P25942)

Organism: Homo sapiens

Regulation:
CD40 ligand activates (+) Tumor necrosis factor receptor superfamily member 5
CD40 ligand activates (+) [Tumor necrosis factor receptor superfamily member 5:TNF receptor-associated factor 3:TNF receptor-associated factor 6]
[Tumor necrosis factor receptor superfamily member 5:TNF receptor-associated factor 3:TNF receptor-associated factor 6] activates (+) [Mitogen-activated protein kinase kinase kinase 14:Mitogen-activated protein kinase kinase kinase 1]

Function:
Receptor for TNFSF5/CD40LG. Transduces TRAF6- and MAP3K8-mediated signals that activate ERK in macrophages and B cells, leading to induction of immunoglobulin secretion.